Organism: Homo sapiens
Source: PhosphoSitePlus disease-associated sites

Proteins with increased modification (9):
- STAT5B (signal transducer and activator of transcription 5B): S193-p increased (constitutive phosphorylation of this site was observed); PMID 22442148
- STAT5A (signal transducer and activator of transcription 5A): S780-p increased (phosphorylation of this site was not detected in bone marrow samples obtained from healthy donors); PMID 20508164
- SRC (SRC proto-oncogene, non-receptor tyrosine kinase): Y419-p increased; PMID 18056483
- AKT1 (AKT serine/threonine kinase 1): S473-p increased; PMID 18056483
- MEF2C (myocyte enhancer factor 2C): S222-p increased (AML chemotherapy resistance); PMID 29431698
- RPS6KB1 (ribosomal protein S6 kinase B1): T412-p increased; PMID 18056483
- ACIN1 (apoptotic chromatin condensation inducer 1): S1180-p increased; PMID 18559500
- EIF4EBP1 (eukaryotic translation initiation factor 4E binding protein 1): T70-p increased; PMID 18056483
- CSF2RB (colony stimulating factor 2 receptor subunit beta): S601-p increased; PMID 19805619

Proteins with other changes (2):
- CBL (Cbl proto-oncogene): Y371-p mutation of site; PMID 20622007
- FLT3 (fms related receptor tyrosine kinase 3): Y591-p mutation of site (duplication of site); Y591-p duplication; Y599-p duplication; Y842-p mutation of site; PMID 17105820, 9305596, 15345593

Disease: acute myelogenous leukemia
